Reaction catalysed:
- N(6)-[(R)-dihydrolipoyl]-L-lysyl-[lipoyl-carrier protein] + a hydroperoxide = N(6)-[(R)-lipoyl]-L-lysyl-[lipoyl-carrier protein] + an alcohol + H2O
Rhea reactions: N(6)-[(R)-dihydrolipoyl]-L-lysyl-[lipoyl-carrier protein] + a hydroperoxide = N(6)-[(R)-lipoyl]-L-lysyl-[lipoyl-carrier protein] + an alcohol + H2O (RHEA:62636)

Swiss-Prot proteins (62 in 59 organisms):
- Acidobacterium capsulatum (strain ATCC 51196 / DSM 11244 / BCRC 80197 / JCM 7670 / NBRC 15755 / NCIMB 13165 / 161): ahpD (C1F4K1)
- Anaeromyxobacter dehalogenans (strain 2CP-C): ahpD (Q2IMQ8)
- Anaeromyxobacter dehalogenans (strain ATCC BAA-258 / DSM 21875 / 2CP-1): ahpD (B8J9Z2)
- Anaeromyxobacter sp. (strain Fw109-5): ahpD (A7HCA3)
- Anaeromyxobacter sp. (strain K): ahpD (B4UA87)
- Azorhizobium caulinodans (strain ATCC 43989 / DSM 5975 / JCM 20966 / LMG 6465 / NBRC 14845 / NCIMB 13405 / ORS 571): ahpD (A8HQP5)
- Beijerinckia indica subsp. indica (strain ATCC 9039 / DSM 1715 / NCIMB 8712): ahpD (B2IHZ4)
- Bradyrhizobium diazoefficiens (strain JCM 10833 / BCRC 13528 / IAM 13628 / NBRC 14792 / USDA 110): ahpD (Q9ANL0)
- Bradyrhizobium sp. (strain BTAi1 / ATCC BAA-1182): ahpD (A5ENR3)
- Bradyrhizobium sp. (strain ORS 278): ahpD (A4YYT0)
- Brucella abortus (strain 2308): ahpD (Q2YKW2)
- Brucella abortus (strain S19): ahpD (B2SAW2)
- Brucella abortus biovar 1 (strain 9-941): ahpD (Q578J2)
- Brucella anthropi (strain ATCC 49188 / DSM 6882 / CCUG 24695 / JCM 21032 / LMG 3331 / NBRC 15819 / NCTC 12168 / Alc 37) (Ochrobactrum anthropi): ahpD (A6X5N3)
- Brucella canis (strain ATCC 23365 / NCTC 10854 / RM-666): ahpD (A9MBZ4)
- Brucella melitensis biotype 1 (strain ATCC 23456 / CCUG 17765 / NCTC 10094 / 16M): ahpD (Q8YCF2)
- Brucella suis (strain ATCC 23445 / NCTC 10510): ahpD (A9WZ04)
- Brucella suis biovar 1 (strain 1330): ahpD (Q8FVW4)
- Caulobacter vibrioides (strain ATCC 19089 / CIP 103742 / CB 15) (Caulobacter crescentus): ahpD (Q9A268)
- Caulobacter vibrioides (strain NA1000 / CB15N) (Caulobacter crescentus): ahpD (B8GVX4)
- Corynebacterium aurimucosum (strain ATCC 700975 / DSM 44827 / CIP 107346 / CN-1) (Corynebacterium nigricans): ahpD (C3PGV9)
- Corynebacterium diphtheriae (strain ATCC 700971 / NCTC 13129 / Biotype gravis): ahpD (Q6NGT4)
- Corynebacterium kroppenstedtii (strain DSM 44385 / JCM 11950 / CIP 105744 / CCUG 35717): ahpD (C4LJ26)
- Coxiella burnetii (strain CbuG_Q212) (Coxiella burnetii (strain Q212)): ahpD (B6IZ19)
- Coxiella burnetii (strain Dugway 5J108-111): ahpD (A9KBI4)
- Coxiella burnetii (strain RSA 331 / Henzerling II): ahpD (A9N917)
- Coxiella burnetii (strain RSA 493 / Nine Mile phase I): ahpD (Q83BM5)
- Frankia alni (strain DSM 45986 / CECT 9034 / ACN14a): ahpD (Q0RH96)
- Gluconacetobacter diazotrophicus (strain ATCC 49037 / DSM 5601 / CCUG 37298 / CIP 103539 / LMG 7603 / PAl5): ahpD (A9H8D2)
- Granulibacter bethesdensis (strain ATCC BAA-1260 / CGDNIH1): ahpD (Q0BUC5)
- Hyphomonas neptunium (strain ATCC 15444): ahpD (Q0BXT2)
- Koribacter versatilis (strain Ellin345): ahpD (Q1IJ49)
- Maricaulis maris (strain MCS10) (Caulobacter maris): ahpD (Q0AKM4)
- Methylobacterium sp. (strain 4-46): ahpD (B0UAJ8)
- Methylocella silvestris (strain DSM 15510 / CIP 108128 / LMG 27833 / NCIMB 13906 / BL2): ahpD (B8EJZ2)
- Mycobacterium avium (strain 104): ahpD (A0QGI9)
- Mycobacterium bovis (strain ATCC BAA-935 / AF2122/97): ahpD (P0A5N5)
- Mycobacterium bovis (strain BCG / Pasteur 1173P2): ahpD (A1KLC4)
- Mycobacterium bovis (strain BCG / Tokyo 172 / ATCC 35737 / TMC 1019): ahpD (C1AQZ5)
- Mycobacterium marinum (strain ATCC BAA-535 / M): ahpD (B2HD59)
- Mycobacterium tuberculosis (strain ATCC 25177 / H37Ra): ahpD (A5U5C5)
- Mycobacterium tuberculosis (strain ATCC 25618 / H37Rv): ahpC (P9WQB7), ahpD (P9WQB5)
- Mycobacterium tuberculosis (strain CDC 1551 / Oshkosh): ahpC (P9WQB6), ahpD (P9WQB4)
- Mycobacterium ulcerans (strain Agy99): ahpD (A0PSD4)
- Mycobacteroides abscessus (strain ATCC 19977 / DSM 44196 / CCUG 20993 / CIP 104536 / JCM 13569 / NCTC 13031 / TMC 1543 / L948) (Mycobacterium abscessus): ahpD (B1MJX0)
- Mycolicibacterium paratuberculosis (strain ATCC BAA-968 / K-10) (Mycobacterium paratuberculosis): ahpD (Q73ZL4)
- Mycolicibacterium smegmatis (strain ATCC 700084 / mc(2)155) (Mycobacterium smegmatis): MSMEG_4891 (A0R1V9), ahpD (Q50441)
- Nocardia farcinica (strain IFM 10152): ahpD (Q5YT53)
- Parafrankia sp. (strain EAN1pec): ahpD (A8L1J2)
- Rhizorhabdus wittichii (strain DSM 6014 / CCUG 31198 / JCM 15750 / NBRC 105917 / EY 4224 / RW1) (Sphingomonas wittichii): ahpD (A5VCB6)
- Rhodococcus erythropolis (strain PR4 / NBRC 100887): ahpD (C0ZYQ9)
- Rhodopseudomonas palustris (strain BisA53): ahpD (Q07I00)
- Rhodopseudomonas palustris (strain BisB18): ahpD (Q20Y19)
- Rhodospirillum centenum (strain ATCC 51521 / SW): ahpD (B6IQZ3)
- Solibacter usitatus (strain Ellin6076): ahpD (Q02BZ5)
- Streptomyces avermitilis (strain ATCC 31267 / DSM 46492 / JCM 5070 / NBRC 14893 / NCIMB 12804 / NRRL 8165 / MA-4680): ahpD (Q82IC5)
- Streptomyces coelicolor (strain ATCC BAA-471 / A3(2) / M145): ahpD (Q7AKI6)
- Streptomyces griseus subsp. griseus (strain JCM 4626 / CBS 651.72 / NBRC 13350 / KCC S-0626 / ISP 5235): ahpD (B1W2G7)
- Streptomyces viridosporus: ahpD (Q9X5V1)

This is EC 1.11.1.28, lipoyl-dependent peroxiredoxin.
Class: Oxidoreductases (EC 1.-.-.-) > Acting on a peroxide as acceptor (EC 1.11.-.-) > Peroxidases (EC 1.11.1.-)
Comments:
- Peroxiredoxins (Prxs) are a ubiquitous family of antioxidant proteins.
- They can be divided into three classes: typical 2-Cys, atypical 2-Cys and 1-Cys peroxiredoxins.
- The peroxidase reaction comprises two steps centered around a redox-active cysteine called the peroxidatic cysteine.
- All three peroxiredoxin classes have the first step in common, in which the peroxidatic cysteine attacks the peroxide substrate and is oxidized to S-hydroxycysteine (a sulfenic acid).
- The second step of the peroxidase reaction, the regeneration of cysteine from S-hydroxycysteine, distinguishes the three peroxiredoxin classes.
- For typical 2-Cys Prxs, in the second step, the peroxidatic S-hydroxycysteine from one subunit is attacked by the 'resolving' cysteine located in the C-terminus of the second subunit, to form an intersubunit disulfide bond, which is then reduced by one of several cell-specific thiol-containing reductants completing the catalytic cycle.
- In the atypical 2-Cys Prxs, both the peroxidatic cysteine and its resolving cysteine are in the same polypeptide, so their reaction forms an intrachain disulfide bond.
- The 1-Cys Prxs conserve only the peroxidatic cysteine, so its regeneration involves direct interaction with a reductant molecule.
- Two types of lipoyl-dependent peroxiredoxins have been reported from bacteria.
- One type is the AhpC/AhpD system, originally described from Mycobacterium tuberculosis.
- In that system, AhpC catalyzes reduction of the substrate, resulting in an intramolecular disulfide.
- AhpD then forms an intermolecular disulfide cross-link with AhpC, reducing it back to active state.
- AhpD is reduced in turn by lipoylated proteins.
- The second type, which has been characterized in Xylella fastidiosa, consists of only one type of subunit, which interacts directly with lipoylated proteins.
- Formerly EC 1.11.1.15.
